Caption: Pathway mediated by COX-1, COX-2 and inhibition by NSAIDs
Paper: Etoricoxib and its hidden risks: a case-based review of dermatological, hematological, and cardiovascular complications. Mohamamd Anas Ansari, et al. EXCLI J. 2025;24(NA). PMC12598108, F3
Pathway figure: Pathway mediated by COX-1, COX-2 and inhibition by NSAIDs
